MNXR175502: GSDEADENYLATION-RXN.c

Reaction: ADP (MNXM40333) + Glutamine-synthases (MNXM525959) = Adenylyl-glutamine-synthases (MNXM491083) + phosphate (MNXM9)
Not balanced or not checked.
Compounds:
- ADP (MNXM40333; chebi:456216), C10H12N5O10P2, charge -3, SMILES NC1=NC=NC2=C1N=CN2[C@@H]1O[C@H](COP(=O)([O-])OP(=O)([O-])[O-])[C@@H](O)[C@H]1O
- Glutamine-synthases (MNXM525959; seedM:cpd27178)
- Adenylyl-glutamine-synthases (MNXM491083; seedM:cpd22313)
- phosphate (MNXM9; chebi:43474), HO4P, charge -2, SMILES [H]OP(=O)([O-])[O-]

The same reaction in each source database:
- ModelSEED rxn19875 (GSDEADENYLATION-RXN.c): Phosphate + Adenylyl-glutamine-synthases = ADP + Glutamine-synthases
